SynGO synapse annotation of Cbln4
Organism: Mus musculus
Type: Gene Ontology causal activity model
Rationale: Figure 4: Neo1 binds in trans to Cbln4/Nrxn1α-SS4+ complexes, forming bona fide adhesion complexes. Figure 2: Cbln4 deletion in the EC selectively blocks LTP at EC→DG synapses. (EC = entorhinal cortex, DG = dentate gyrus). Figure 5: Postsynaptic deletion of Neo1 in the DG severely impaired LTP in EC→DG synapses of both MPP (Fig. 5 E-G) and LPP connections (Fig. 5 H-J), similar to the presynaptic deletion of Cbln4 in the EC (Fig. 1). Authors conclude that "binding of cerebellin-4 (Cbln4), a secreted ligand of presynaptic neurexin adhesion molecules, to neogenin-1, a postsynaptic surface protein known as a developmental netrin receptor, is essential for normal LTP at entorhinal cortex→dentate gyrus synapses in mice. Cbln4 and neogenin-1 are dispensable for basal synaptic transmission and not involved in establishing synaptic connections as such.". Experimental description: Supplementary M&M: "All mouse experiments were performed in accordance with protocols approved by the Administrative Panel on Laboratory Animal Care (APLAC) at Stanford University. Cbln4 and Neo1 conditional KO (cKO) mice were previously described (PMID: 27143755, PMID: 28714144). Neo1 cKO mice have LoxP sites flanking the exon 1 of Neo1 gene. Wild type CD-1 mice were obtained from Charles River Laboratories."
Gene products: Cbln4

Annotated activities:
1. activity of Cbln4 [PMID 35544694]
   part of: trans-synaptic signaling, modulating synaptic transmission (occurs in glutamatergic synapse (part of cerebral cortex)) [PMID 35544694]